Organism: Homo sapiens

Regulation collected from pathway and interaction resources:
- [this gene product] ([this gene product]) acts on [this gene product] [BioGRID, HINT, Kinexus, PhosphoSite, dbPTM, iPTMnet; PMID 11572868, 18971272, 9557739, 10958691, 14580347, 15328539, 18566585, 23471103, 24843025, 8870681, 9491887, 18691976, 14627702, 15965233, 16048649, 18483222, 18829461, 20201073, 21098020, 21533037, 23658523, 29743242, 19369195]
- CAMK1D (Calcium/calmodulin-dependent protein kinase type 1D) acts on [this gene product] [dbPTM; PMID 15965233, 17192257, 18483222, 18566585, 18691976, 18829461, 19369195, 20535204, 20851342, 21448926, 21779453]
- BRD4 (Bromodomain-containing protein 4) activates [this gene product] [DIP, HINT, InnateDB, IntAct, REACH, RLIMS-P, SPIKE, Sparser, Wang; PMID 17690245, 26659056, 24360279, 23596302, 18971272, 19723344, 23027873, 24832049, 16109376]
- CDK7 (Cyclin-dependent kinase 7) activates [this gene product] [BioGRID, HINT, PhosphoSite, REACH, RLIMS-P, SIGNOR, Sparser; PMID 11145967, 23064645, 35271311, 16109377, 28250118, 31775045, 27918433, 34207158]
- CDK2 (Cyclin-dependent kinase 2) acts on [this gene product] [ELM, PhosphoSite, REACH, RLIMS-P, Sparser, iPTMnet; PMID 23140174, 26178009, 24759213, 28677499, 29792216, 31866988]
- EP300 (Histone acetyltransferase p300) acts on [this gene product] [dbPTM, iPTMnet; PMID 17452463, 18250157]
- PPP1CA (Serine/threonine-protein phosphatase PP1-alpha catalytic subunit) acts on [this gene product] [DEPOD; PMID 18483222, 21533037]
- ALK (ALK tyrosine kinase receptor) activates [this gene product] [SIGNOR; PMID 36253486]
- CUL1+SKP1+SKP2 complex inhibits [this gene product] [SIGNOR; PMID 11689688]
- KAT2B (Histone acetyltransferase KAT2B) acts on [this gene product] [dbPTM, iPTMnet; PMID 18250157]
- PPM1A (Protein phosphatase 1A) inhibits [this gene product] [DEPOD, SIGNOR; PMID 18829461]
- PPM1B (Protein phosphatase 1B) inhibits [this gene product] [DEPOD, SIGNOR, Wang; PMID 18829461]
- PPP1CC (Serine/threonine-protein phosphatase PP1-gamma catalytic subunit) activates [this gene product] [SIGNOR; PMID 21533037]
- PPP2CA (Serine/threonine-protein phosphatase 2A catalytic subunit alpha isoform) acts on [this gene product] [DEPOD; PMID 16048649]
- PPP2CB (Serine/threonine-protein phosphatase 2A catalytic subunit beta isoform) acts on [this gene product] [DEPOD; PMID 16048649]
- Signalling regulators without a cited paper, each activates [this gene product]: AKT1, PRKCD [PhosphoNetworks, Wang]; BTK, CDKL5, GSK3A, MAPK3, MAPK7, PTK2 [Wang]
- Signalling regulators without a cited paper, each inhibits [this gene product]: ERCC3 [Wang]
- Signalling regulators without a cited paper, each acts on [this gene product]: KAT2A [iPTMnet]; PRKACA [PhosphoSite]
- hsa-miR-874-3p targets the mRNA of [this gene product] [miRTarBase, ncRDeathDB; PMID 25281924]
- hsa-miR-874-5p targets the mRNA of [this gene product] [ncRDeathDB; PMID 25281924]
- microRNAs without a cited paper, each targets the mRNA of [this gene product]: hsa-miR-1-3p [miR2Disease]
- Small molecules without a cited paper, each acts on [this gene product]: 126941, 5330286 [CancerDrugsDB]
- 7SK acts on [this gene product] [LncRNADisease; PMID 21098020]
- Phosphorylation at Tyr19 by ALK [SIGNOR; PMID 36253486]
- Acetylation at Lys44 by EP300 [dbPTM; PMID 17452463, 18250157]
- Acetylation at Lys48 by KAT2B [dbPTM; PMID 18250157]
- Phosphorylation at Ser90 by CDK2 [PhosphoSite, REACH, RLIMS-P, Sparser; PMID 23140174, 24759213, 26178009, 28677499, 29792216, 31866988]
- Dephosphorylation at Ser175 by PPP1CA [DEPOD; PMID 18483222, 21533037]; PPP1CC [SIGNOR; PMID 21533037]
- Phosphorylation at Ser175 by PPP1CC [SIGNOR; PMID 21533037]; CDK7 [PhosphoSite]
- Dephosphorylation at Thr186 by PPP1CA [DEPOD; PMID 18483222, 21533037]; PPP1CC [SIGNOR; PMID 21533037]; PPM1A [DEPOD, SIGNOR; PMID 18829461]; PPM1B [DEPOD, SIGNOR; PMID 18829461]
- Phosphorylation at Thr186 by CAMK1D [dbPTM; PMID 15965233, 17192257, 18483222, 18566585, 18691976, 18829461, 19369195, 20535204, 20851342, 21448926, 21779453]; [this gene product] [HPRD, PhosphoSite, RLIMS-P, phosphoELM; PMID 16048649, 19741158, 21533037, 24832049, 27918433]; CDK7 [REACH, RLIMS-P, SIGNOR, Sparser; PMID 23064645, 27918433, 34207158]; PPP1CC [SIGNOR; PMID 21533037]; PPM1A [SIGNOR; PMID 18829461]; PPM1B [SIGNOR; PMID 18829461]
- Phosphorylation at Ser347 by [this gene product] [HPRD, KEA, PhosphoSite, RLIMS-P, dbPTM; PMID 18691976, 23518577, 10958691, 19369195]; PRKACA [PhosphoSite]
- Phosphorylation at Thr350 by [this gene product] [RLIMS-P, dbPTM; PMID 16048649, 10958691, 19369195]
- Phosphorylation at Ser353 by [this gene product] [HPRD, PhosphoSite, dbPTM; PMID 10958691, 18691976, 19369195]
- Phosphorylation at Thr354 by [this gene product] [PhosphoSite, RLIMS-P, dbPTM; PMID 21533037, 10958691]
- Phosphorylation at Ser357 by [this gene product] [dbPTM; PMID 10958691]
- Phosphorylation at Thr362 by [this gene product] [KEA, PhosphoSite, dbPTM; PMID 18566585]
- Phosphorylation at Thr363 by [this gene product] [KEA, PhosphoSite, dbPTM; PMID 18566585]
- Binding partners, no direction known: CDC37 [HINT, IntAct, Lit-BM-17; PMID 32707033, 33961781, 35271311, 25036637, 23455922, 24189400, 26186194]; DHX30 [HPRD, Lit-BM-17, SPIKE; PMID 17255935]; FKBP5 [HINT, IntAct, Lit-BM-17; PMID 32707033, 33961781, 35271311, 25036637, 17643375, 23455922, 23602568, 26186194]; GRIP1 [Cui2007, Wang]; HEXIM2 [HINT, HPRD; PMID 32707033, 33961781, 35271311, 15713661, 15713662]; HSP90AA1 [HINT, IntAct, Lit-BM-17; PMID 32707033, 33961781, 25036637, 22939624, 23455922, 26186194]; HSP90AB1 [HINT, IntAct, Lit-BM-17; PMID 32707033, 33961781, 22939624, 17643375, 23455922, 26186194]; LARP7 [HINT, IntAct, SPIKE; PMID 18281698, 18483487, 20562857, 26659056, 32707033, 33961781, 35271311]; NR2E3 [HPRD, Lit-BM-17, SPIKE; PMID 17255935]

Intercellular roles and location: intracellular, receptor
NetPath pathways: Androgen receptor (AR); Interleukin-6 (IL-6); Tumor necrosis factor (TNF) alpha

Target: CDK9
Identifier: P50750
Protein name: Cyclin-dependent kinase 9